Reaction: nebularine (CHEBI:18255) + water (CHEBI:15377) => 7H-purine (CHEBI:17258) + D-ribofuranose (CHEBI:47013)

Mechanism proposal 1 (rating 3 of 3): The proposed active centre is a relatively large cavity. The cavity is roughly cylindrical, located at the region identified as the "topological switchpoint". From modelling studies, PHE 167 seems to be in proper orientation to interact with the purine substrate in a base-stacking interaction, as typically observed in proteins which bind nucleotides. The carboxylate groups of three of four aspartate residues found in the cavity (ASP 10, ASP 14, ASP15 and ASP 242 - ASP 14 does not coordinate) along with THR 126, coordinate a divalent cation (possibly calcium). A proposed mechanism suggests ribooxocarbenium stabilisation with weak leaving group activation. His 241 acts as an acid to protonate the N7 of the leaving purine. Ca(II) ion together with Asp10 activates a water molecule which nucleophilically attacks ribose C1'. Ca(II) ion serves to decrease the pKa of the attacking water molecule while Asp10 accept a proton from the water molecule. These leads to a ribooxocarbenium transition state which will spontaneously dissociate to form ribose and purine. The transition state is stabilised by Asn168, which electrostatically interacts with charged ribose O4'.
Step 1. Asp10 deprotonates water, which initiates a nucleophilic attack on the C1 of the ribose ring in a substitution reaction which eliminates the purine with concomitant deprotonation of His241.
Step 2. His241 deprotonates water and water deprotonates Asp10 in an inferred return step.
Chemical components: inferred reaction step, overall product formed, bimolecular nucleophilic substitution, hydrolysis, native state of enzyme regenerated, overall reactant used, proton transfer
References: (PMID:8634237); (PMID:8634238); (PMID:12137535); (PMID:10409664); (PMID:9572842); (PMID:18234834)

Catalytic residues:
- Asp15 (Asp15 in PDB 2mas chain A, CATH 3.90.245.10): metal ligand
- Asp10 (Asp10 in PDB 2mas chain A, CATH 3.90.245.10): hydrogen bond acceptor, hydrogen bond donor, metal ligand, proton acceptor, proton donor
- Asn168 (Asn168 in PDB 2mas chain A, CATH 3.90.245.10): electrostatic stabiliser, hydrogen bond donor
- His241 (His241 in PDB 2mas chain A, CATH 3.90.245.10): hydrogen bond acceptor, hydrogen bond donor, proton acceptor, proton donor
- Phe167 (Phe167 in PDB 2mas chain A, CATH 3.90.245.10): electrostatic stabiliser
- Thr126 (Thr126 in PDB 2mas chain A, CATH 3.90.245.10), main-C: metal ligand
- Asn39 (Asn39 in PDB 2mas chain A, CATH 3.90.245.10): metal ligand
- Asp242 (Asp242 in PDB 2mas chain A, CATH 3.90.245.10): metal ligand

The enzyme is inosine-uridine preferring nucleoside hydrolase (EC 3.2.2.1), M-CSA entry 39. Reference protein: IUNH (Q27546) of Crithidia fasciculata.
Protozoa depend on purine salvage for nucleic acid synthesis. An abundant salvage enzyme in Crithidia fasciculata is the inosine-uridine nucleoside hydrolase (IU-NH). The enzyme is homotetrameric (4 x 34 kDa subunits) and exhibits no known allosteric properties. N-ribosyl hydrolase catalyses the hydrolysis of carbon-nitrogen bonds in all commonly occurring purine and pyrimidine nucleosides via an oxocarbenium-ion transition state. The hydrolysis forms ribose and the associated base. The enzyme has a preference for inosine and uridine as substrates. The substrate specificity and kinetic constants are consistent with His241 acting as a proton donor to activate the hypoxanthine leaving group. Although the enzyme is established as a member of the nonspecific nucleoside hydrolases, it has a unique substrate specificity. Its mechanism includes a tightly bound catalytic Ca(II). The enzyme is involved in the purine salvage pathways of protozoan parasites and has not been found in mammals, since mammals possess an endogenous biochemical pathway which releases nucleosides by phospholysis, catalysed by nucleoside phosphorylase. Protozoan parasites lack de novo purine biosynthesis pathways and are dependent upon exogenous purines, salvaged from a host organism.
